MNXR194178: reaction in the MetaNetX namespace

Reaction: N-octadecanoyl-(4R)-hydroxysphinganine + H(+) + CoA = octadecanoyl-CoA + (4R)-hydroxysphinganine
Mass and charge balanced.

The same reaction in each source database:
- Rhea 64000: (4R)-hydroxysphinganine + octadecanoyl-CoA = N-octadecanoyl-(4R)-hydroxysphinganine + CoA + H(+)
